Transport, Outer Membrane Porin in Escherichia coli O103:H2 str. 12009 (part 2 of 2)
Subsystem of iECO103_1326, a genome-scale metabolic model of Escherichia coli O103:H2 str. 12009. It holds 271 reactions and 7 genes.

135. L-glutamate transport via diffusion (extracellular to periplasm) (GLUtex)
   L-Glutamate [extracellular space] ⇌ L-Glutamate [periplasm]
   Genes: phoE [ECO103_0256] or ompF [ECO103_0974] or ompN [ECO103_1512] or ompC [ECO103_2691]

136. Glyceraldehyde transport via diffusion (extracellular to periplasm) (GLYALDtex)
   D-Glyceraldehyde [extracellular space] ⇌ D-Glyceraldehyde [periplasm]
   Genes: phoE [ECO103_0256] or ompF [ECO103_0974] or ompN [ECO103_1512] or ompC [ECO103_2691]

137. GMP transport via diffusion (extracellular to periplasm) (GMPtex)
   GMP [extracellular space] ⇌ GMP [periplasm]
   Genes: ompN [ECO103_1512] or ompC [ECO103_2691] or phoE [ECO103_0256] or ompF [ECO103_0974]

138. Glycine betaine transport via diffusion (extracellular to periplasm) (GLYBtex)
   Glycine betaine [extracellular space] ⇌ Glycine betaine [periplasm]
   Genes: phoE [ECO103_0256] or ompF [ECO103_0974] or ompN [ECO103_1512] or ompC [ECO103_2691]

139. Glycerol-2-phosphate transport via diffusion (extracellular to periplasm) (GLYC2Ptex)
   Glycerol 2-phosphate [extracellular space] ⇌ Glycerol 2-phosphate [periplasm]
   Genes: ompC [ECO103_2691] or phoE [ECO103_0256] or ompF [ECO103_0974] or ompN [ECO103_1512]

140. Glutathione transport via diffusion (extracellular to periplasm) (GTHRDtex)
   Reduced glutathione [extracellular space] ⇌ Reduced glutathione [periplasm]
   Genes: phoE [ECO103_0256] or ompF [ECO103_0974] or ompN [ECO103_1512] or ompC [ECO103_2691]

141. Guanosine transport via diffusion (extracellular to periplasm) (GSNtex)
   Guanosine [extracellular space] ⇌ Guanosine [periplasm]
   Genes: phoE [ECO103_0256] or ompF [ECO103_0974] or ompN [ECO103_1512] or ompC [ECO103_2691]

142. Glutathione (ox) transport via diffusion (extracellular to periplasm) (GTHOXtex)
   Oxidized glutathione [extracellular space] ⇌ Oxidized glutathione [periplasm]
   Genes: phoE [ECO103_0256] or ompF [ECO103_0974] or ompN [ECO103_1512] or ompC [ECO103_2691]

143. Mercury (Hg+2) transport via diffusion (extracellular to periplasm) (HG2tex)
   Mercury charged 2 [extracellular space] ⇌ Mercury charged 2 [periplasm]
   Genes: phoE [ECO103_0256] or ompF [ECO103_0974] or ompN [ECO103_1512] or ompC [ECO103_2691]

144. L-idonate transport via diffusion (extracellular to periplasm) (IDONtex)
   L-Idonate [extracellular space] ⇌ L-Idonate [periplasm]
   Genes: phoE [ECO103_0256] or ompF [ECO103_0974] or ompN [ECO103_1512] or ompC [ECO103_2691]

145. L-histidine transport via diffusion (extracellular to periplasm) (HIStex)
   L-Histidine [extracellular space] ⇌ L-Histidine [periplasm]
   Genes: phoE [ECO103_0256] or ompF [ECO103_0974] or ompN [ECO103_1512] or ompC [ECO103_2691]

146. GTP transport via diffusion (extracellular to periplasm) (GTPtex)
   GTP [extracellular space] ⇌ GTP [periplasm]
   Genes: phoE [ECO103_0256] or ompF [ECO103_0974] or ompN [ECO103_1512] or ompC [ECO103_2691]

147. L-isoleucine transport via diffusion (extracellular to periplasm) (ILEtex)
   L-Isoleucine [extracellular space] ⇌ L-Isoleucine [periplasm]
   Genes: phoE [ECO103_0256] or ompF [ECO103_0974] or ompN [ECO103_1512] or ompC [ECO103_2691]

148. IMP transport via diffusion (extracellular to periplasm) (IMPtex)
   IMP [extracellular space] ⇌ IMP [periplasm]
   Genes: phoE [ECO103_0256] or ompF [ECO103_0974] or ompN [ECO103_1512] or ompC [ECO103_2691]

149. Indole transport via diffusion (extracellular to periplasm) (INDOLEtex)
   Indole [extracellular space] ⇌ Indole [periplasm]
   Genes: phoE [ECO103_0256] or ompF [ECO103_0974] or ompN [ECO103_1512] or ompC [ECO103_2691]

150. L-homoserine transport via diffusion (extracellular to periplasm) (HOMtex)
   L-Homoserine [extracellular space] ⇌ L-Homoserine [periplasm]
   Genes: phoE [ECO103_0256] or ompF [ECO103_0974] or ompN [ECO103_1512] or ompC [ECO103_2691]

151. Inositol transport via diffusion (extracellular to periplasm) (INSTtex)
   Myo-Inositol [extracellular space] ⇌ Myo-Inositol [periplasm]
   Genes: phoE [ECO103_0256] or ompF [ECO103_0974] or ompN [ECO103_1512] or ompC [ECO103_2691]

152. 3-(3-hydroxyphenyl)propionate transport via diffusion (extracellular to periplasm) (HPPPNtex)
   3-(3-hydroxy-phenyl)propionate [extracellular space] ⇌ 3-(3-hydroxy-phenyl)propionate [periplasm]
   Genes: ompF [ECO103_0974] or ompN [ECO103_1512] or ompC [ECO103_2691] or phoE [ECO103_0256]

153. Hexanoate transport via diffusion (extracellular to periplasm) (HXAtex)
   Hexanoate (n-C6:0) [extracellular space] ⇌ Hexanoate (n-C6:0) [periplasm]
   Genes: ompC [ECO103_2691] or phoE [ECO103_0256] or ompF [ECO103_0974] or ompN [ECO103_1512]

154. Isethionate transport via diffusion (extracellular to periplasm) (ISETACtex)
   Isethionic acid [extracellular space] ⇌ Isethionic acid [periplasm]
   Genes: phoE [ECO103_0256] or ompF [ECO103_0974] or ompN [ECO103_1512] or ompC [ECO103_2691]

155. Hypoxanthine transport via diffusion (extracellular to periplasm) (HYXNtex)
   Hypoxanthine [extracellular space] ⇌ Hypoxanthine [periplasm]
   Genes: phoE [ECO103_0256] or ompF [ECO103_0974] or ompN [ECO103_1512] or ompC [ECO103_2691]

156. Proton transport via diffusion (extracellular to periplasm) (Htex)
   H+ [extracellular space] ⇌ H+ [periplasm]
   Genes: ompF [ECO103_0974] or ompN [ECO103_1512] or ompC [ECO103_2691] or phoE [ECO103_0256]

157. Potassium transport via diffusion (extracellular to periplasm) (Ktex)
   Potassium [extracellular space] ⇌ Potassium [periplasm]
   Genes: phoE [ECO103_0256] or ompF [ECO103_0974] or ompN [ECO103_1512] or ompC [ECO103_2691]

158. L-lactate transport via diffusion (extracellular to periplasm) (L_LACtex)
   L-Lactate [extracellular space] ⇌ L-Lactate [periplasm]
   Genes: ompF [ECO103_0974] or ompN [ECO103_1512] or ompC [ECO103_2691] or phoE [ECO103_0256]

159. L-alanyl-D-glutamate transport via diffusion (extracellular to periplasm) (LALADGLUtex)
   L-alanine-D-glutamate [extracellular space] ⇌ L-alanine-D-glutamate [periplasm]
   Genes: ompC [ECO103_2691] or ompN [ECO103_1512] or phoE [ECO103_0256] or ompF [ECO103_0974]

160. Hydrogen peroxide transport via diffusion (external) (H2O2tex)
   Hydrogen peroxide [extracellular space] ⇌ Hydrogen peroxide [periplasm]
   Genes: phoE [ECO103_0256] or ompF [ECO103_0974] or ompN [ECO103_1512] or ompC [ECO103_2691]

161. L-alanyl-L-glutamate transport via diffusion (extracellular to periplasm) (LALALGLUtex)
   L-alanine-L-glutamate [extracellular space] ⇌ L-alanine-L-glutamate [periplasm]
   Genes: ompC [ECO103_2691] or ompN [ECO103_1512] or phoE [ECO103_0256] or ompF [ECO103_0974]

162. H2O transport via diffusion (extracellular to periplasm) (H2Otex)
   H2O [extracellular space] ⇌ H2O [periplasm]
   Genes: ompA [ECO103_1003] or ompL [ECO103_4296] or ompC [ECO103_2691] or phoE [ECO103_0256] or ompG or ompN [ECO103_1512] or ompF [ECO103_0974] (can also be spontaneous)

163. Lactose transport via diffusion (extracellular to periplasm) (LCTStex)
   Lactose [extracellular space] ⇌ Lactose [periplasm]
   Genes: phoE [ECO103_0256] or ompF [ECO103_0974] or ompN [ECO103_1512] or ompC [ECO103_2691]

164. L-leucine transport via diffusion (extracellular to periplasm) (LEUtex)
   L-Leucine [extracellular space] ⇌ L-Leucine [periplasm]
   Genes: phoE [ECO103_0256] or ompF [ECO103_0974] or ompN [ECO103_1512] or ompC [ECO103_2691]

165. Lipoate transport via diffusion (extracellular to periplasm) (LIPOtex)
   Lipoate [extracellular space] ⇌ Lipoate [periplasm]
   Genes: ompN [ECO103_1512] or ompC [ECO103_2691] or ompF [ECO103_0974] or phoE [ECO103_0256]

166. H2s transport via diffusion (extracellular to periplasm) (H2Stex)
   Hydrogen sulfide [extracellular space] ⇌ Hydrogen sulfide [periplasm]
   Genes: phoE [ECO103_0256] or ompF [ECO103_0974] or ompN [ECO103_1512] or ompC [ECO103_2691]

167. L-lysine transport via diffusion (extracellular to periplasm) (LYStex)
   L-Lysine [extracellular space] ⇌ L-Lysine [periplasm]
   Genes: phoE [ECO103_0256] or ompF [ECO103_0974] or ompN [ECO103_1512] or ompC [ECO103_2691]

168. L-Lyxose transport via diffusion (extracellular to periplasm) (LYXtex)
   L-Lyxose [extracellular space] ⇌ L-Lyxose [periplasm]
   Genes: phoE [ECO103_0256] or ompF [ECO103_0974] or ompN [ECO103_1512] or ompC [ECO103_2691]

169. D-Malate transport via diffusion (extracellular to periplasm) (MALDtex)
   D-Malate [extracellular space] ⇌ D-Malate [periplasm]
   Genes: ompC [ECO103_2691] or ompN [ECO103_1512] or phoE [ECO103_0256] or ompF [ECO103_0974]

170. Hydrogen transport via diffusion (extracellular to periplasm) (H2tex)
   Hydrogen [extracellular space] ⇌ Hydrogen [periplasm]
   Genes: phoE [ECO103_0256] or ompF [ECO103_0974] or ompN [ECO103_1512] or ompC [ECO103_2691]

171. Mannose 6-phosphate transport via diffusion (extracellular to periplasm) (MAN6Ptex)
   D-Mannose 6-phosphate [extracellular space] ⇌ D-Mannose 6-phosphate [periplasm]
   Genes: phoE [ECO103_0256] or ompF [ECO103_0974] or ompN [ECO103_1512] or ompC [ECO103_2691]

172. 2-O-alpha-mannosyl-D-glycerate transport via diffusion (extracellular to periplasm) (MANGLYCtex)
   2(alpha-D-Mannosyl)-D-glycerate [extracellular space] ⇌ 2(alpha-D-Mannosyl)-D-glycerate [periplasm]
   Genes: phoE [ECO103_0256] or ompF [ECO103_0974] or ompN [ECO103_1512] or ompC [ECO103_2691]

173. Malate transport via diffusion (extracellular to periplasm) (MALtex)
   L-Malate [extracellular space] ⇌ L-Malate [periplasm]
   Genes: phoE [ECO103_0256] or ompF [ECO103_0974] or ompN [ECO103_1512] or ompC [ECO103_2691]

174. D-mannose transport via diffusion (extracellular to periplasm) (MANtex)
   D-Mannose [extracellular space] ⇌ D-Mannose [periplasm]
   Genes: phoE [ECO103_0256] or ompF [ECO103_0974] or ompN [ECO103_1512] or ompC [ECO103_2691]

175. L-methionine transport via diffusion (extracellular to periplasm) (METtex)
   L-Methionine [extracellular space] ⇌ L-Methionine [periplasm]
   Genes: phoE [ECO103_0256] or ompF [ECO103_0974] or ompN [ECO103_1512] or ompC [ECO103_2691]

176. Magnesium (Mg+2) transport via diffusion (extracellular to periplasm) (MG2tex)
   Magnesium [extracellular space] ⇌ Magnesium [periplasm]
   Genes: phoE [ECO103_0256] or ompF [ECO103_0974] or ompN [ECO103_1512] or ompC [ECO103_2691]

177. Minocycline transport via diffusion (extracellular to periplasm) (MINCYCtex)
   Minocycline [extracellular space] ⇌ Minocycline [periplasm]
   Genes: ompN [ECO103_1512] or ompC [ECO103_2691] or ompF [ECO103_0974] or phoE [ECO103_0256]

178. Melibiose transport via diffusion (extracellular to periplasm) (MELIBtex)
   Melibiose [extracellular space] ⇌ Melibiose [periplasm]
   Genes: phoE [ECO103_0256] or ompF [ECO103_0974] or ompN [ECO103_1512] or ompC [ECO103_2691]

179. Methanol transport via diffusion (extracellular to periplasm) (MEOHtex)
   Methanol [extracellular space] ⇌ Methanol [periplasm]
   Genes: ompN [ECO103_1512] or ompF [ECO103_0974] or ompC [ECO103_2691] or phoE [ECO103_0256]

180. D-methionine transport via diffusion (extracellular to periplasm) (METDtex)
   D-Methionine [extracellular space] ⇌ D-Methionine [periplasm]
   Genes: phoE [ECO103_0256] or ompF [ECO103_0974] or ompN [ECO103_1512] or ompC [ECO103_2691]

181. L-methionine S-oxide diffusion (extracellular) (METSOX1tex)
   L-Methionine Sulfoxide [extracellular space] ⇌ L-Methionine Sulfoxide [periplasm]
   Genes: phoE [ECO103_0256] or ompF [ECO103_0974] or ompN [ECO103_1512] or ompC [ECO103_2691]

182. L-methionine R-oxide diffusion (extracellular) (METSOX2tex)
   L-methionine-R-sulfoxide [extracellular space] ⇌ L-methionine-R-sulfoxide [periplasm]
   Genes: phoE [ECO103_0256] or ompF [ECO103_0974] or ompN [ECO103_1512] or ompC [ECO103_2691]

183. S-methyl-L-methionine transport via diffusion (extracellular to periplasm) (MMETtex)
   S-Methyl-L-methionine [extracellular space] ⇌ S-Methyl-L-methionine [periplasm]
   Genes: phoE [ECO103_0256] or ompF [ECO103_0974] or ompN [ECO103_1512] or ompC [ECO103_2691]

184. Mannitol transport via diffusion (extracellular to periplasm) (MNLtex)
   D-Mannitol [extracellular space] ⇌ D-Mannitol [periplasm]
   Genes: phoE [ECO103_0256] or ompF [ECO103_0974] or ompN [ECO103_1512] or ompC [ECO103_2691]

185. Manganese (Mn+2) transport via diffusion (extracellular to periplasm) (MNtex)
   Manganese [extracellular space] ⇌ Manganese [periplasm]
   Genes: phoE [ECO103_0256] or ompF [ECO103_0974] or ompN [ECO103_1512] or ompC [ECO103_2691]

186. Methanesulfonate transport via diffusion (extracellular to periplasm) (MSO3tex)
   Methanesulfonate [extracellular space] ⇌ Methanesulfonate [periplasm]
   Genes: phoE [ECO103_0256] or ompF [ECO103_0974] or ompN [ECO103_1512] or ompC [ECO103_2691]

187. Molybdate transport via diffusion (extracellular to periplasm) (MOBDtex)
   Molybdate [extracellular space] ⇌ Molybdate [periplasm]
   Genes: phoE [ECO103_0256] or ompF [ECO103_0974] or ompN [ECO103_1512] or ompC [ECO103_2691]

188. 3-hydroxycinnamic acid transport via diffusion (extracellular to periplasm) (HCINNMtex)
   3-hydroxycinnamic acid [extracellular space] ⇌ 3-hydroxycinnamic acid [periplasm]
   Genes: phoE [ECO103_0256] or ompF [ECO103_0974] or ompN [ECO103_1512] or ompC [ECO103_2691]

189. Ammonia transport via diffusion (extracellular to periplasm) (NH4tex)
   Ammonium [extracellular space] ⇌ Ammonium [periplasm]
   Genes: phoE [ECO103_0256] or ompF [ECO103_0974] or ompN [ECO103_1512] or ompC [ECO103_2691]

190. Nitrious oxide transport via diffusion (extracellular to periplasm) (N2Otex)
   Nitrous oxide [extracellular space] ⇌ Nitrous oxide [periplasm]
   Genes: phoE [ECO103_0256] or ompF [ECO103_0974] or ompN [ECO103_1512] or ompC [ECO103_2691]

191. Nicotinic acid transport via diffusion (extracellular to periplasm) (NACtex)
   Nicotinate [extracellular space] ⇌ Nicotinate [periplasm]
   Genes: phoE [ECO103_0256] or ompF [ECO103_0974] or ompN [ECO103_1512] or ompC [ECO103_2691]

192. Nickel transport via diffusion (extracellular to periplasm) (NI2tex)
   Nickel [extracellular space] ⇌ Nickel [periplasm]
   Genes: phoE [ECO103_0256] or ompF [ECO103_0974] or ompN [ECO103_1512] or ompC [ECO103_2691]

193. NMN transport via diffusion (extracellular to periplasm) (NMNtex)
   NMN [extracellular space] ⇌ NMN [periplasm]
   Genes: phoE [ECO103_0256] or ompF [ECO103_0974] or ompN [ECO103_1512] or ompC [ECO103_2691]

194. Nitrite transport via diffusion (extracellular to periplasm) (NO2tex)
   Nitrite [extracellular space] ⇌ Nitrite [periplasm]
   Genes: phoE [ECO103_0256] or ompF [ECO103_0974] or ompN [ECO103_1512] or ompC [ECO103_2691]

195. Nitrate transport via diffusion (extracellular to periplasm) (NO3tex)
   Nitrate [extracellular space] ⇌ Nitrate [periplasm]
   Genes: ompN [ECO103_1512] or phoE [ECO103_0256] or ompF [ECO103_0974] or ompC [ECO103_2691]

196. Sodium transport via diffusion (extracellular to periplasm) (NAtex)
   Sodium [extracellular space] ⇌ Sodium [periplasm]
   Genes: phoE [ECO103_0256] or ompF [ECO103_0974] or ompN [ECO103_1512] or ompC [ECO103_2691]

197. Nitric oxide transport via diffusion (extracellular to periplasm) (NOtex)
   Nitric oxide [extracellular space] ⇌ Nitric oxide [periplasm]
   Genes: phoE [ECO103_0256] or ompF [ECO103_0974] or ompN [ECO103_1512] or ompC [ECO103_2691]

198. Ornithine transport via diffusion (extracellular to periplasm) (ORNtex)
   Ornithine [extracellular space] ⇌ Ornithine [periplasm]
   Genes: phoE [ECO103_0256] or ompF [ECO103_0974] or ompN [ECO103_1512] or ompC [ECO103_2691]

199. Orotate transport via diffusion (extracellular to periplasm) (OROTtex)
   Orotate [extracellular space] ⇌ Orotate [periplasm]
   Genes: ompC [ECO103_2691] or ompN [ECO103_1512] or ompF [ECO103_0974] or phoE [ECO103_0256]

200. Superoxide anion transport via diffusion (extracellular to periplasm) (O2Stex)
   Superoxide anion [extracellular space] ⇌ Superoxide anion [periplasm]
   Genes: ompN [ECO103_1512] or ompC [ECO103_2691] or phoE [ECO103_0256] or ompF [ECO103_0974]

201. Oxygen transport via diffusion (extracellular to periplasm) (O2tex)
   O2 [extracellular space] ⇌ O2 [periplasm]
   Genes: phoE [ECO103_0256] or ompF [ECO103_0974] or ompN [ECO103_1512] or ompC [ECO103_2691]

202. Octanoate transport via diffusion (extracellular to periplasm) (OCTAtex)
   Octanoate (n-C8:0) [extracellular space] ⇌ Octanoate (n-C8:0) [periplasm]
   Genes: phoE [ECO103_0256] or ompF [ECO103_0974] or ompN [ECO103_1512] or ompC [ECO103_2691]

203. Phenethylacetaldehyde transport via diffusion (extracellular to periplasm) (PACALDtex)
   Phenylacetaldehyde [extracellular space] ⇌ Phenylacetaldehyde [periplasm]
   Genes: phoE [ECO103_0256] or ompF [ECO103_0974] or ompN [ECO103_1512] or ompC [ECO103_2691]

204. Phenethylamine transport via diffusion (extracellular to periplasm) (PEAMNtex)
   Phenethylamine [extracellular space] ⇌ Phenethylamine [periplasm]
   Genes: phoE [ECO103_0256] or ompF [ECO103_0974] or ompN [ECO103_1512] or ompC [ECO103_2691]

205. Pantothenate transport via diffusion (extracellular to periplasm) (PNTOtex)
   (R)-Pantothenate [extracellular space] ⇌ (R)-Pantothenate [periplasm]
   Genes: phoE [ECO103_0256] or ompF [ECO103_0974] or ompN [ECO103_1512] or ompC [ECO103_2691]

206. L-phenylalanine transport via diffusion (extracellular to periplasm) (PHEtex)
   L-Phenylalanine [extracellular space] ⇌ L-Phenylalanine [periplasm]
   Genes: phoE [ECO103_0256] or ompF [ECO103_0974] or ompN [ECO103_1512] or ompC [ECO103_2691]

207. Phosphate transport via diffusion (extracellular to periplasm) (PItex)
   Phosphate [extracellular space] ⇌ Phosphate [periplasm]
   Genes: phoE [ECO103_0256] or ompF [ECO103_0974] or ompN [ECO103_1512] or ompC [ECO103_2691]

208. Phospho-L-serine transport via diffusion (extracellular to periplasm) (PSERtex)
   O-Phospho-L-serine [extracellular space] ⇌ O-Phospho-L-serine [periplasm]
   Genes: phoE [ECO103_0256] or ompF [ECO103_0974] or ompN [ECO103_1512] or ompC [ECO103_2691]

209. Propanal transport via diffusion (extracellular to periplasm) (PPALtex)
   Propanal [extracellular space] ⇌ Propanal [periplasm]
   Genes: phoE [ECO103_0256] or ompF [ECO103_0974] or ompN [ECO103_1512] or ompC [ECO103_2691]

210. Putrescine transport via diffusion (extracellular to periplasm) (PTRCtex)
   Putrescine [extracellular space] ⇌ Putrescine [periplasm]
   Genes: phoE [ECO103_0256] or ompF [ECO103_0974] or ompN [ECO103_1512] or ompC [ECO103_2691]

211. Ribose 5-phosphate transport via diffusion (extracellular to periplasm) (R5Ptex)
   Alpha-D-Ribose 5-phosphate [extracellular space] ⇌ Alpha-D-Ribose 5-phosphate [periplasm]
   Genes: phoE [ECO103_0256] or ompF [ECO103_0974] or ompN [ECO103_1512] or ompC [ECO103_2691]

212. Propionate transport via diffusion (PPAtex)
   Propionate (n-C3:0) [extracellular space] ⇌ Propionate (n-C3:0) [periplasm]
   Genes: ompN [ECO103_1512] or ompF [ECO103_0974] or ompC [ECO103_2691] or phoE [ECO103_0256]

213. Pyridoxamine transport via diffusion (extracellular) (PYDAMtex)
   Pyridoxamine [extracellular space] ⇌ Pyridoxamine [periplasm]
   Genes: ompC [ECO103_2691] or ompF [ECO103_0974] or ompN [ECO103_1512] or phoE [ECO103_0256]

214. Pyridoxine transport via diffusion (extracellular) (PYDXNtex)
   Pyridoxine [extracellular space] ⇌ Pyridoxine [periplasm]
   Genes: ompC [ECO103_2691] or ompF [ECO103_0974] or ompN [ECO103_1512] or phoE [ECO103_0256]

215. Ribose transport via diffusion (extracellular to periplasm) (RIBtex)
   D-Ribose [extracellular space] ⇌ D-Ribose [periplasm]
   Genes: phoE [ECO103_0256] or ompF [ECO103_0974] or ompN [ECO103_1512] or ompC [ECO103_2691]

216. Pyridoxal transport via diffusion (extracellular) (PYDXtex)
   Pyridoxal [extracellular space] ⇌ Pyridoxal [periplasm]
   Genes: ompC [ECO103_2691] or ompF [ECO103_0974] or ompN [ECO103_1512] or phoE [ECO103_0256]

217. L-rhamnose transport via diffusion (extracellular to periplasm) (RMNtex)
   L-Rhamnose [extracellular space] ⇌ L-Rhamnose [periplasm]
   Genes: ompC [ECO103_2691] or phoE [ECO103_0256] or ompF [ECO103_0974] or ompN [ECO103_1512]

218. Pyruvate transport via diffusion (extracellular to periplasm) (PYRtex)
   Pyruvate [extracellular space] ⇌ Pyruvate [periplasm]
   Genes: phoE [ECO103_0256] or ompF [ECO103_0974] or ompN [ECO103_1512] or ompC [ECO103_2691]

219. Quinate transport via diffusion (extracellular to periplasm) (QUIN2tex)
   Quinate [extracellular space] ⇌ Quinate [periplasm]
   Genes: ompC [ECO103_2691] or ompN [ECO103_1512] or phoE [ECO103_0256] or ompF [ECO103_0974]

220. Shikimate transport via diffusion (extracellular to periplasm) (SKMtex)
   Shikimate [extracellular space] ⇌ Shikimate [periplasm]
   Genes: phoE [ECO103_0256] or ompF [ECO103_0974] or ompN [ECO103_1512] or ompC [ECO103_2691]

221. Selenite transport via diffusion (extracellular to periplasm) (SLNTtex)
   Selenite [extracellular space] ⇌ Selenite [periplasm]
   Genes: ompN [ECO103_1512] or ompF [ECO103_0974] or ompC [ECO103_2691] or phoE [ECO103_0256]

222. SO2 transport via diffusion (extracellular to periplasm) (SO2tex)
   Sulfur dioxide [extracellular space] ⇌ Sulfur dioxide [periplasm]
   Genes: phoE [ECO103_0256] or ompF [ECO103_0974] or ompN [ECO103_1512] or ompC [ECO103_2691]

223. Sulfite transport via diffusion (extracellular to periplasm) (SO3tex)
   Sulfite [extracellular space] ⇌ Sulfite [periplasm]
   Genes: phoE [ECO103_0256] or ompF [ECO103_0974] or ompN [ECO103_1512] or ompC [ECO103_2691]

224. Sulfate transport via diffusion (extracellular to periplasm) (SO4tex)
   Sulfate [extracellular space] ⇌ Sulfate [periplasm]
   Genes: phoE [ECO103_0256] or ompF [ECO103_0974] or ompN [ECO103_1512] or ompC [ECO103_2691]

225. Spermidine transport via diffusion (extracellular to periplasm) (SPMDtex)
   Spermidine [extracellular space] ⇌ Spermidine [periplasm]
   Genes: phoE [ECO103_0256] or ompF [ECO103_0974] or ompN [ECO103_1512] or ompC [ECO103_2691]

226. D-sorbitol transport via diffusion (extracellular to periplasm) (SBTtex)
   D-Sorbitol [extracellular space] ⇌ D-Sorbitol [periplasm]
   Genes: phoE [ECO103_0256] or ompF [ECO103_0974] or ompN [ECO103_1512] or ompC [ECO103_2691]

227. Succinate transport via diffusion (extracellular to periplasm) (SUCCtex)
   Succinate [extracellular space] ⇌ Succinate [periplasm]
   Genes: phoE [ECO103_0256] or ompF [ECO103_0974] or ompN [ECO103_1512] or ompC [ECO103_2691]

228. Selenate transport via diffusion (extracellular to periplasm) (SELtex)
   Selenate [extracellular space] ⇌ Selenate [periplasm]
   Genes: ompN [ECO103_1512] or ompF [ECO103_0974] or ompC [ECO103_2691] or phoE [ECO103_0256]

229. Sucrose transport transport via diffusion (extracellular to periplasm) (SUCRtex)
   Sucrose [extracellular space] ⇌ Sucrose [periplasm]
   Genes: phoE [ECO103_0256] or ompF [ECO103_0974] or ompN [ECO103_1512] or ompC [ECO103_2691]

230. Sulfoaceate transport via diffusion (extracellular to periplasm) (SULFACtex)
   Sulfoacetate [extracellular space] ⇌ Sulfoacetate [periplasm]
   Genes: ompN [ECO103_1512] or ompC [ECO103_2691] or phoE [ECO103_0256] or ompF [ECO103_0974]

231. L-serine transport via diffusion (extracellular to periplasm) (SERtex)
   L-Serine [extracellular space] ⇌ L-Serine [periplasm]
   Genes: phoE [ECO103_0256] or ompF [ECO103_0974] or ompN [ECO103_1512] or ompC [ECO103_2691]

232. D-tartrate transport via diffusion (extracellular to periplasm) (TARTRDtex)
   D-tartrate [extracellular space] ⇌ D-tartrate [periplasm]
   Genes: ompN [ECO103_1512] or ompC [ECO103_2691] or phoE [ECO103_0256] or ompF [ECO103_0974]

233. Tartrate transport via diffusion (extracellular to periplasm) (TARTRtex)
   L-tartrate [extracellular space] ⇌ L-tartrate [periplasm]
   Genes: phoE [ECO103_0256] or ompF [ECO103_0974] or ompN [ECO103_1512] or ompC [ECO103_2691]

234. Taurine transport via diffusion (extracellular to periplasm) (TAURtex)
   Taurine [extracellular space] ⇌ Taurine [periplasm]
   Genes: phoE [ECO103_0256] or ompF [ECO103_0974] or ompN [ECO103_1512] or ompC [ECO103_2691]

235. Thiocyanate transport via diffusion (extracellular to periplasm) (TCYNTtex)
   Thiocyanate [extracellular space] ⇌ Thiocyanate [periplasm]
   Genes: phoE [ECO103_0256] or ompF [ECO103_0974] or ompN [ECO103_1512] or ompC [ECO103_2691]

236. Trehalose transport via diffusion (extracellular to periplasm) (TREtex)
   Trehalose [extracellular space] ⇌ Trehalose [periplasm]
   Genes: phoE [ECO103_0256] or ompF [ECO103_0974] or ompN [ECO103_1512] or ompC [ECO103_2691]

237. Thymidine transport via diffusion (extracellular to periplasm) (THMDtex)
   Thymidine [extracellular space] ⇌ Thymidine [periplasm]
   Genes: phoE [ECO103_0256] or ompF [ECO103_0974] or ompN [ECO103_1512] or ompC [ECO103_2691]

238. L-tryptophan transport via diffusion (extracellular to periplasm) (TRPtex)
   L-Tryptophan [extracellular space] ⇌ L-Tryptophan [periplasm]
   Genes: phoE [ECO103_0256] or ompF [ECO103_0974] or ompN [ECO103_1512] or ompC [ECO103_2691]

239. Thiamine transport via diffusion (extracellular to periplasm) (THMtex)
   Thiamin [extracellular space] ⇌ Thiamin [periplasm]
   Genes: phoE [ECO103_0256] or ompF [ECO103_0974] or ompN [ECO103_1512] or ompC [ECO103_2691]

240. Thiosulfate transport via diffusion (extracellular to periplasm) (TSULtex)
   Thiosulfate [extracellular space] ⇌ Thiosulfate [periplasm]
   Genes: phoE [ECO103_0256] or ompF [ECO103_0974] or ompN [ECO103_1512] or ompC [ECO103_2691]

241. Phospho-L-threonine transport via diffusion (extracellular to periplasm) (THRPtex)
   L-Threonine O-3-phosphate [extracellular space] ⇌ L-Threonine O-3-phosphate [periplasm]
   Genes: phoE [ECO103_0256] or ompF [ECO103_0974] or ompN [ECO103_1512] or ompC [ECO103_2691]

242. Tetracycline transport via diffusion (extracellular to periplasm) (TTRCYCtex)
   Tetracycline [extracellular space] ⇌ Tetracycline [periplasm]
   Genes: ompN [ECO103_1512] or ompC [ECO103_2691] or ompF [ECO103_0974] or phoE [ECO103_0256]

243. Tungstate transport via diffusion (extracellular to periplasm) (TUNGStex)
   Tungstate [extracellular space] ⇌ Tungstate [periplasm]
   Genes: ompC [ECO103_2691] or ompN [ECO103_1512] or phoE [ECO103_0256] or ompF [ECO103_0974]

244. Tyramine transport via diffusion (extracellular to periplasm) (TYMtex)
   Tyramine [extracellular space] ⇌ Tyramine [periplasm]
   Genes: phoE [ECO103_0256] or ompF [ECO103_0974] or ompN [ECO103_1512] or ompC [ECO103_2691]

245. L-threonine transport via diffusion (extracellular to periplasm) (THRtex)
   L-Threonine [extracellular space] ⇌ L-Threonine [periplasm]
   Genes: phoE [ECO103_0256] or ompF [ECO103_0974] or ompN [ECO103_1512] or ompC [ECO103_2691]

246. Phopho-L-tyrosine transport via diffusion (extracellular to periplasm) (TYRPtex)
   Phosphotyrosine [extracellular space] ⇌ Phosphotyrosine [periplasm]
   Genes: ompC [ECO103_2691] or phoE [ECO103_0256] or ompF [ECO103_0974] or ompN [ECO103_1512]

247. Thymine transport via diffusion (extracellular to periplasm) (THYMtex)
   Thymine [extracellular space] ⇌ Thymine [periplasm]
   Genes: ompF [ECO103_0974] or ompN [ECO103_1512] or ompC [ECO103_2691] or phoE [ECO103_0256]

248. L-tyrosine transport via diffusion (extracellular to periplasm) (TYRtex)
   L-Tyrosine [extracellular space] ⇌ L-Tyrosine [periplasm]
   Genes: phoE [ECO103_0256] or ompF [ECO103_0974] or ompN [ECO103_1512] or ompC [ECO103_2691]

249. Trimethylamine N-oxide transport via diffusion (extracellular to periplasm) (TMAOtex)
   Trimethylamine N-oxide [extracellular space] ⇌ Trimethylamine N-oxide [periplasm]
   Genes: phoE [ECO103_0256] or ompF [ECO103_0974] or ompN [ECO103_1512] or ompC [ECO103_2691]

250. Trimethylamine transport via diffusion (extracellular to periplasm) (TMAtex)
   Trimethylamine [extracellular space] ⇌ Trimethylamine [periplasm]
   Genes: phoE [ECO103_0256] or ompF [ECO103_0974] or ompN [ECO103_1512] or ompC [ECO103_2691]

251. UDP-N-acetyl-D-glucosamine transport via diffusion (extracellular to periplasm) (UACGAMtex)
   UDP-N-acetyl-D-glucosamine [extracellular space] ⇌ UDP-N-acetyl-D-glucosamine [periplasm]
   Genes: phoE [ECO103_0256] or ompF [ECO103_0974] or ompN [ECO103_1512] or ompC [ECO103_2691]

252. UDP-N-acetyl-D-galactosamine transport via diffusion (extracellular to periplasm) (UDPACGALtex)
   UDP-N-acetyl-D-galactosamine [extracellular space] ⇌ UDP-N-acetyl-D-galactosamine [periplasm]
   Genes: phoE [ECO103_0256] or ompF [ECO103_0974] or ompN [ECO103_1512] or ompC [ECO103_2691]

253. UDPgalactose transport via diffusion (extracellular to periplasm) (UDPGALtex)
   UDPgalactose [extracellular space] ⇌ UDPgalactose [periplasm]
   Genes: phoE [ECO103_0256] or ompF [ECO103_0974] or ompN [ECO103_1512] or ompC [ECO103_2691]

254. Xanthine transport via diffusion (extracellular to periplasm) (XANtex)
   Xanthine [extracellular space] ⇌ Xanthine [periplasm]
   Genes: phoE [ECO103_0256] or ompF [ECO103_0974] or ompN [ECO103_1512] or ompC [ECO103_2691]

255. XMP transport via diffusion (extracellular to periplasm) (XMPtex)
   Xanthosine 5'-phosphate [extracellular space] ⇌ Xanthosine 5'-phosphate [periplasm]
   Genes: phoE [ECO103_0256] or ompF [ECO103_0974] or ompN [ECO103_1512] or ompC [ECO103_2691]

256. UDP-D-glucuronate transport via diffusion (extracellular to periplasm) (UDPGLCURtex)
   UDP-D-glucuronate [extracellular space] ⇌ UDP-D-glucuronate [periplasm]
   Genes: phoE [ECO103_0256] or ompF [ECO103_0974] or ompN [ECO103_1512] or ompC [ECO103_2691]

257. UDPglucose transport via diffusion (extracellular to periplasm) (UDPGtex)
   UDPglucose [extracellular space] ⇌ UDPglucose [periplasm]
   Genes: phoE [ECO103_0256] or ompF [ECO103_0974] or ompN [ECO103_1512] or ompC [ECO103_2691]

258. Xanthosine transport via diffusion (extracellular to periplasm) (XTSNtex)
   Xanthosine [extracellular space] ⇌ Xanthosine [periplasm]
   Genes: phoE [ECO103_0256] or ompF [ECO103_0974] or ompN [ECO103_1512] or ompC [ECO103_2691]

259. L-xylulose transport via diffusion (extracellular to periplasm) (XYLUtex)
   L-Xylulose [extracellular space] ⇌ L-Xylulose [periplasm]
   Genes: phoE [ECO103_0256] or ompF [ECO103_0974] or ompN [ECO103_1512] or ompC [ECO103_2691]

260. D-xylose transport via diffusion (extracellular to periplasm) (XYLtex)
   D-Xylose [extracellular space] ⇌ D-Xylose [periplasm]
   Genes: phoE [ECO103_0256] or ompF [ECO103_0974] or ompN [ECO103_1512] or ompC [ECO103_2691]

261. 3-phenylpropionate transport via diffusion (extracellular to periplasm) (PPPNtex)
   Phenylpropanoate [extracellular space] ⇌ Phenylpropanoate [periplasm]
   Genes: phoE [ECO103_0256] or ompF [ECO103_0974] or ompN [ECO103_1512] or ompC [ECO103_2691]

262. UMP transport via diffusion (extracellular to periplasm) (UMPtex)
   UMP [extracellular space] ⇌ UMP [periplasm]
   Genes: ompF [ECO103_0974] or ompN [ECO103_1512] or ompC [ECO103_2691] or phoE [ECO103_0256]

263. Zinc (Zn+2) transport via diffusion (extracellular to periplasm) (Zn2tex)
   Zinc [extracellular space] ⇌ Zinc [periplasm]
   Genes: phoE [ECO103_0256] or ompF [ECO103_0974] or ompN [ECO103_1512] or ompC [ECO103_2691]

264. Uracil transport via diffusion (extracellular to periplasm) (URAtex)
   Uracil [extracellular space] ⇌ Uracil [periplasm]
   Genes: phoE [ECO103_0256] or ompF [ECO103_0974] or ompN [ECO103_1512] or ompC [ECO103_2691]

265. Urea transport via diffusion (extracellular to periplasm) (UREAtex)
   Urea [extracellular space] ⇌ Urea [periplasm]
   Genes: phoE [ECO103_0256] or ompF [ECO103_0974] or ompN [ECO103_1512] or ompC [ECO103_2691]

266. Phosphonate transport via diffusion (extracellular to periplasm) (PPTtex)
   Phosphonate [extracellular space] ⇌ Phosphonate [periplasm]
   Genes: phoE [ECO103_0256] or ompF [ECO103_0974] or ompN [ECO103_1512] or ompC [ECO103_2691]

267. L-valine transport via diffusion (extracellular to periplasm) (VALtex)
   L-Valine [extracellular space] ⇌ L-Valine [periplasm]
   Genes: phoE [ECO103_0256] or ompF [ECO103_0974] or ompN [ECO103_1512] or ompC [ECO103_2691]

268. L-Prolinylglycine transport via diffusion (extracellular to periplasm) (PROGLYtex)
   L-Prolinylglycine [extracellular space] ⇌ L-Prolinylglycine [periplasm]
   Genes: phoE [ECO103_0256] or ompF [ECO103_0974] or ompN [ECO103_1512] or ompC [ECO103_2691]

269. L-proline transport via diffusion (extracellular to periplasm) (PROtex)
   L-Proline [extracellular space] ⇌ L-Proline [periplasm]
   Genes: ompN [ECO103_1512] or ompC [ECO103_2691] or phoE [ECO103_0256] or ompF [ECO103_0974]

270. Psicoselysine transporter via diffusion (extracellular) (PSCLYStex)
   Psicoselysine [extracellular space] ⇌ Psicoselysine [periplasm]
   Genes: ompC [ECO103_2691] or ompN [ECO103_1512] or phoE [ECO103_0256] or ompF [ECO103_0974]

271. D-arabinose transport via diffusion (extracellular to periplasm) (DARBtex)
   D Arabinose [extracellular space] ⇌ D Arabinose [periplasm]
   Genes: phoE [ECO103_0256] or ompF [ECO103_0974] or ompN [ECO103_1512] or ompC [ECO103_2691]